A KEGG ortholog group

Pathways:
  Ribosome biogenesis in eukaryotes (map03008)

Functional classification:
  KEGG Orthology (KO) > Brite Hierarchies > Protein families: genetic information processing > Ribosome biogenesis
  KEGG Orthology (KO) > Brite Hierarchies > Protein families: genetic information processing > Transfer RNA biogenesis
  KEGG Orthology (KO) > Brite Hierarchies > Protein families: genetic information processing > Mitochondrial biogenesis
  Enzymes > 3. Hydrolases > 3.1  Acting on ester bonds > 3.1.26  Endoribonucleases producing 5'-phosphomonoesters > 3.1.26.5  ribonuclease P
  Ribosome biogenesis > Eukaryotic type > Pre-60S particles > RNases > RNase MRP
  Transfer RNA biogenesis > Eukaryotic type > 5'processing factors > Ribonucrease P
  Mitochondrial biogenesis > Mitochondrial DNA transcription, translation, and replication factors > Mitochondrial transcription and translation factors > RNase MRP

Name of this ortholog: ribonuclease P/MRP protein subunit RPP1
KEGG ortholog K03539
Symbol: RPP1, RPP30
EC: 3.1.26.5

Genes in model organisms:
  Homo sapiens (human): RPP30
  Mus musculus (house mouse): Rpp30
  Drosophila melanogaster (fruit fly): Rpp30
  Caenorhabditis elegans (nematode): H35B03.2
  Saccharomyces cerevisiae (budding yeast): RPP1
  Arabidopsis thaliana (thale cress): GAF1
  Rattus norvegicus (rat): Rpp30
  Danio rerio (zebrafish): rpp30
  Schizosaccharomyces pombe (fission yeast): rpp1
  Oryza sativa japonica (Japanese rice): 4349529, 4351650, 9271052

Cross-references:
  COG: COG1603
  GO: 0004526

References:
  Eder PS et al. Characterization of two scleroderma autoimmune antigens that copurify with human ribonuclease P. Proc Natl Acad Sci U S A 94:1101-6 (1997) PMID:9037013
  Esakova O and Krasilnikov AS. Of proteins and RNA: the RNase P/MRP family. RNA 16:1725-47 (2010) doi:10.1261/rna.2214510
